EIF5A hypusination in Saccharolobus islandicus (strain Y.G.57.14 / Yellowstone #1) (Sulfolobus islandicus)

Class: Protein modification

Member: Probable deoxyhypusine synthase, gene dys (YG5714_1241), UniProt C3NDW8, EC 2.5.1.46
  [eIF5A protein]-L-lysine + spermidine = [eIF5A protein]-deoxyhypusine + propane-1,3-diamine [RHEA:33299]
  Cofactors: NAD(+)
  Evidence for the pathway: by sequence model
